PBA1 (SGD:S000004189)
Organism: Saccharomyces cerevisiae S288C
Type: Gene Ontology causal activity model

Annotated activities:
- PBA1 acts in proteasome assembly [PMID 17431397]
- PBA1 has no recorded molecular function [GO_REF:0000015]
Other statements:
- PBA1 (located in cytoplasm) [PMID 14562095]